MNXR186735: phloroisovalerophenone synthase

Reaction: 3 malonyl-CoA (MNXM1106093) + (2S)-2-methylbutanoyl-CoA (MNXM1364163) + 3 H(+) (MNXM1) = 3 CO2 (MNXM13) + 4 CoA (MNXM727276) + 2-methyl-1-(2,4,6-trihydroxyphenyl)butan-1-one (MNXM738928)
Mass and charge balanced.
Compounds:
- malonyl-CoA (MNXM1106093; chebi:57384), C24H33N7O19P3S, charge -5, SMILES CC(C)(COP(=O)([O-])OP(=O)([O-])OC[C@H]1O[C@@H](N2C=NC3=C2N=CN=C3N)[C@H](O)[C@@H]1OP(=O)([O-])[O-])[C@@H](O)C(=O)NCCC(=O)NCCSC(=O)CC(=O)[O-]
- (2S)-2-methylbutanoyl-CoA (MNXM1364163; chebi:88166), C26H40N7O17P3S, charge -4, SMILES CC[C@H](C)C(=O)SCCNC(=O)CCNC(=O)[C@H](O)C(C)(C)COP(=O)([O-])OP(=O)([O-])OC[C@H]1O[C@@H](N2C=NC3=C2N=CN=C3N)[C@H](O)[C@@H]1OP(=O)([O-])[O-]
- H(+) (MNXM1; mnx:PROTON), H, charge 1, SMILES [H+]
- CO2 (MNXM13; chebi:16526), CO2, charge 0, SMILES O=C=O
- CoA (MNXM727276; chebi:57287), C21H32N7O16P3S, charge -4, SMILES CC(C)(COP(=O)([O-])OP(=O)([O-])OC[C@H]1O[C@@H](N2C=NC3=C2N=CN=C3N)[C@H](O)[C@@H]1OP(=O)([O-])[O-])[C@@H](O)C(=O)NCCC(=O)NCCS
- 2-methyl-1-(2,4,6-trihydroxyphenyl)butan-1-one (MNXM738928; chebi:134326), C11H14O4, charge 0, SMILES CCC(C)C(=O)C1=C(O)C=C(O)C=C1O
EC numbers: 2.3.1.156 (phloroisovalerophenone synthase)

The same reaction in each source database:
- MetaCyc RXN-18439: (2S)-2-methylbutanoyl-CoA + 3 malonyl-CoA + 3 H+ => phlormethylbutanophenone + 3 CO2 + 4 coenzyme A
- ModelSEED rxn46188: 3 H+ + 3 Malonyl-CoA + 2-Methylbutyryl-CoA = 4 CoA + 3 CO2 + Multifidol
